Relations of Homo sapiens RIOK3 in Comparative Toxicogenomics Database, through Pathway Commons

RIOK3 is affected by (-)-epigallocatechin 3-gallate [PMID 22079256]; Arsenic [PMID 25304211]; Lactic Acid [PMID 30851411]; N(alpha)-methyl-L-tryptophan [PMID 31054353]; Resveratrol [PMID 19167446]; Silver [PMID 26014281]; Vitamin E [PMID 19244175]; Zinc deficiency [PMID 18593933]; acrylamide [PMID 28959563, 32763439]; aflatoxin B1 [PMID 21641981]; all-trans-retinoic acid [PMID 33167477]; aristolochic acid A [PMID 33212167]; benzo[a]pyrene [PMID 19770486, 22228805, 26238291, 27901495]; benzo[a]pyrene diol epoxide I [PMID 20018196]; bisphenol A [PMID 22576693, 29275510, 33243503]; butanal [PMID 26079696]; cadmium atom [PMID 35301059]; cadmium dichloride [PMID 26472689]; caffeine [PMID 35688186]; carbamazepine [PMID 25979313]; cobalt dichloride [PMID 19320972, 19376846, 22202117, 24386269]; copper(II) oxide [PMID 22077320]; copper(II) sulfate [PMID 19549813]; crocidolite asbestos [PMID 18687144]; cyclosporin A [PMID 25562108].
RIOK3 is affected by dicrotophos [PMID 28302478]; dimethylarsinous acid [PMID 23487506]; ethyl methanesulfonate [PMID 23649840]; formaldehyde [PMID 23649840]; hydrogen peroxide [PMID 18951874, 20044591]; leflunomide [PMID 28988120]; methyl methanesulfonate [PMID 23649840, 26011545]; methylarsonous acid [PMID 23487506, 24625837]; paracetamol [PMID 21420995, 33387578]; potassium chromate [PMID 22079256]; pyrimidines [PMID 25281741]; quinazolines [PMID 25281741]; ribonucleotide; sodium arsenite [PMID 28595984, 34032870]; sunitinib [PMID 31533062]; theophylline [PMID 16083514]; trichostatin A [PMID 28542535]; urethane [PMID 28818685]; valproic acid [PMID 17292431, 23179753, 25064622, 25979313, 28001369]; zinc dichloride [PMID 22202117].